Target: EGLN2
Organism: Homo sapiens
Identifier: Q96KS0
Protein name: Prolyl hydroxylase EGLN2

Regulation collected from pathway and interaction resources:
1. HIF1A (Hypoxia-inducible factor 1-alpha) acts on EGLN2 [ACSN, HINT, HPRD, InnateDB, IntAct, SPIKE; PMID 20028863, 16155211, 16511565, 17353276, 18264140, 11292861, 11292862, 15474027, 24145445]
2. CDK2 (Cyclin-dependent kinase 2) acts on EGLN2 [PhosphoSite, REACH, RLIMS-P, iPTMnet; PMID 26644182]
3. CDK4 (Cyclin-dependent kinase 4) acts on EGLN2 [PhosphoSite, REACH, iPTMnet; PMID 26644182]
4. CDK6 (Cyclin-dependent kinase 6) acts on EGLN2 [PhosphoSite, REACH, RLIMS-P, iPTMnet; PMID 26644182]
5. FBXW7 (F-box/WD repeat-containing protein 7) inhibits EGLN2 [SIGNOR; PMID 28036276]
6. GSK3B (Glycogen synthase kinase-3 beta) acts on EGLN2 [PhosphoSite, REACH; PMID 28036276]
7. MAPK9 (Mitogen-activated protein kinase 9) activates EGLN2 [REACH, SIGNOR; PMID 27263528]
8. PRKCA (Protein kinase C alpha type) inhibits EGLN2 [KEGG, PhosphoSite, SIGNOR, iPTMnet; PMID 18710826]
9. SPOP (Speckle-type POZ protein) inhibits EGLN2 [SIGNOR; PMID 28089830]
10. Signalling regulators without a cited paper, each inhibits EGLN2: PRKACA [KEGG]
11. ESR1 (Estrogen receptor) induces transcription of EGLN2 [ExTRI, HTRIdb; PMID 11850811, 18414489]
12. AR (Androgen receptor) regulates transcription of EGLN2 [HTRIdb; PMID 20610535]
13. ARNT (Aryl hydrocarbon receptor nuclear translocator) induces transcription of EGLN2 [GEREDB, TRRUST, DoRothEA confidence D; PMID 15178343]
14. CTCF (Transcriptional repressor CTCF) induces transcription of EGLN2 [ENCODE-proximal, ORegAnno, DoRothEA confidence D; PMID 22951020]
15. hsa-miR-205-5p targets the mRNA of EGLN2 [miRTarBase; PMID 22859986]
16. Phosphorylation at Ser74 by MAPK9 [REACH, SIGNOR; PMID 27263528]
17. Phosphorylation at Ser130 by CDK2 [PhosphoSite, REACH, RLIMS-P; PMID 26644182]; CDK4 [PhosphoSite, REACH; PMID 26644182]; CDK6 [PhosphoSite, REACH, RLIMS-P; PMID 26644182]
18. Phosphorylation at Ser132 by PRKCA [PhosphoSite, SIGNOR; PMID 18710826]
19. Phosphorylation at Ser162 by MAPK9 [REACH, SIGNOR; PMID 27263528]
20. Phosphorylation at Ser226 by PRKCA [PhosphoSite]
21. Phosphorylation at Ser234 by PRKCA [PhosphoSite, SIGNOR; PMID 18710826]
22. Phosphorylation at Ser401 by GSK3B [PhosphoSite]
23. Phosphorylation at Thr405 by GSK3B [PhosphoSite, REACH; PMID 28036276]
24. Binding partners, no direction known: MOB4 [HPRD, SPIKE; PMID 16169070]; TENT5A [HPRD, SPIKE; PMID 15231748, 16713569]

Intercellular roles and location: intracellular, receptor